Type: protein
Organism: Homo sapiens

Targets:
[this protein] up-regulates FZD3 by binding. PMID 15578921
[this protein] up-regulates LRP5 by binding. PMID 15578921

Regulator: WNT8A
Identifier: Q9H1J5
Protein name: Protein Wnt-8a